MNXR135011: 2-Aminoethyl Phosphonic Acid transport in via proton symport

Reaction: PMF (MNXM01) [side 1] + (2-aminoethyl)phosphonate (MNXM1692) [side 1] = PMF (MNXM01) [side 2] + (2-aminoethyl)phosphonate (MNXM1692) [side 2]
Mass and charge balanced. Transport between compartments.
Compounds:
- PMF (MNXM01; mnx:PMF), H, charge 1, SMILES [H+]
- (2-aminoethyl)phosphonate (MNXM1692; chebi:57418), C2H8NO3P, charge 0, SMILES [NH3+]CCP(=O)([O-])O

The same reaction in each source database:
- ModelSEED rxn05725 (2-Aminoethyl Phosphonic Acid transport in via proton symport): H+ [outside] + Ciliatine [outside] = H+ [inside] + Ciliatine [inside]
